Caption: Typical TCS signaling pathway. First, a membrane-bound HK homodimer senses the signal and is auto-phosphorylated by ATP at the histidine residue. Second, the phosphoryl group on the phosphorylated HK is transferred to the conserved aspartate at the receiver domain of the cognate RR. Third, the phosphorylated RR (P-RR) interacts with target genes or proteins, and intracellular responses are triggered accordingly. Finally, P-RR is dephosphorylated by modulation of intrinsic or HK-induced P-RR autophosphatase activity (; ).
Paper: Recent Advances in Histidine Kinase-Targeted Antimicrobial Agents. Hongtong Chen, et al. Front Chem. 2022;10:866392. PMC9289397, F1
Pathway figure: Recent Advances in Histidine Kinase-Targeted Antimicrobial Agents
